MNXR171731: reaction in the MetaNetX namespace

Reaction: 2 Fe(II)-[cytochrome b5] + 1-O-(13-methyltetradecyl)-2-(13-methyltetradecanoyl)-sn-glycero-3-phosphoethanolamine + O2 = 2 Fe(III)-[cytochrome b5] + 1-O-(1Z-13-methyltetradecenyl)-2-(13-methyltetradecanoyl)-sn-glycero-3-phosphoethanolamine + 2 H2O
Not balanced or not checked.

The same reaction in each source database:
- Rhea 61972: 1-O-(13-methyltetradecyl)-2-(13-methyltetradecanoyl)-sn-glycero-3-phosphoethanolamine + 2 Fe(II)-[cytochrome b5] + O2 + 2 H(+) = 1-O-(1Z-13-methyltetradecenyl)-2-(13-methyltetradecanoyl)-sn-glycero-3-phosphoethanolamine + 2 Fe(III)-[cytochrome b5] + 2 H2O
